6 reactions in ModelSEED biochemistry, ordered through shared intermediates.

1. enoyl-CoA hydratase (rxn42114): (3R)-hydroxy, 4-trans-undecenoyl-CoA <=> H2O + 2-trans, 4-trans-undecadienoyl-CoA. dG'0 0.6 +/- 0.4 kcal/mol (eQuilibrator)
2. unnamed reaction (rxn42920): (3R)-hydroxy-nonanoyl-CoA <=> H2O + 2-trans-nonenoyl-CoA. dG'0 0.6 +/- 0.4 kcal/mol (eQuilibrator)
3. unnamed reaction (rxn44744): Acetyl-CoA + 2-trans-nonenoyl-CoA <=> CoA + 4-trans-3-oxo-undecenoyl-CoA. dG'0 7.4 +/- 0.4 kcal/mol (eQuilibrator)
4. unnamed reaction (rxn48398): NAD + (3R)-hydroxy, 4-trans-undecenoyl-CoA <=> NADH + H+ + 4-trans-3-oxo-undecenoyl-CoA. dG'0 6.4 +/- 0.3 kcal/mol (eQuilibrator)
5. unnamed reaction (rxn43644): H2O + NAD + O2 + CoA + (3R)-hydroxy-nonanoyl-CoA => NADH + Acetyl-CoA + H2O2 + H+ + 3-hydroxy-heptanoyl-CoA
6. unnamed reaction (rxn46007): H2O + NAD + O2 + CoA + 3-hydroxy-heptanoyl-CoA => NADH + Acetyl-CoA + H2O2 + H+ + CPD-15660

These steps belong to the MetaCyc pathway 10-trans-heptadecenoyl-CoA degradation (MFE-dependent, yeast).
Classes: Fatty Acid Degradation; Fatty Acid and Lipid Degradation; Degradation/Utilization/Assimilation